Pathway figure: An emerging role for the ribosome as a nexus for post-translational modifications
Paper: An emerging role for the ribosome as a nexus for post-translational modifications. Deniz Simsek, et al. Curr Opin Cell Biol. ;45:92-101. PMC5731828, F1
Candidate Drosophila melanogaster genes, from OCR of the figure and alias matching: RpS6, RpL13A, RpS15, RpS2, RpS3, RpS20
Candidate Homo sapiens genes, from OCR of the figure and alias matching: RPS6, RPS10, TCOF1, RPL13A, RPS15, RPS2, RPS3, RPS20
Candidate Mus musculus genes, from OCR of the figure and alias matching: Rps6, Rps10, Tcof1, Rpl13a, Rps15, Rps2, Rps3, Rps20

Caption: (a) Phosphorylation (represented by −P) of Rps6 has been observed downstream of multiple growth signals and pharmacological stimuli. The functional role of Rps6 phosphorylation has been elucidated in mouse models lacking Rps6 phosphorylation sites. Phosphorylation of Rpl13a occurs as part of the innate immune response and leads to the separation of this RP from assembled ribosomes to carry out a transcript-specific translation program as part of the GAIT complex. Rpl13a phosphorylation has been identified in human monocytic cells. Phosphorylation of Rps15 is critical for the neurotoxicity phenotype seen in Parkinson’s disease models in human neurons and Drosophila. Pencil symbol denotes the enzymes responsible for attaching the PTM to the RPs, whereas scissors symbol denotes the enzymes reversing the PTM. Pencil or scissors symbols in green indicates that the specific enzymes are known for this particular PTM; whereas pencil or scissors in white indicates the enzymes remain unknown.(b) Ubiquitin modifications (represented by magenta circles) at the ribosome can lead to diverse outcomes: non-degradative K63 linked ubiquitin chains or mono-ubiquitin signals can modify RPs in response to stress conditions. For example, in response to oxidative stress in yeast, RPs are modified by K63 linkages. Upon ER stress, cytoplasmic ribosomes, but not ER-ribosomes are decorated with mono-ubiquitin on multiple different RPs as shown in a tissue-culture based system. Ubiquitin signaling at the ribosome as part of the mRNA-protein quality control pathway is versatile and can modify nascent chains with degradative K48-linked ubiquitin chains while also modifying RPs with mono-ubiquitin signals. Ubiquitin signaling can also mark ribosome biogenesis factors and may lead to ribosome functional diversity during neural crest cell differentiation.
